Malonylurea (cpd00605) in ModelSEED biochemistry

formula C4H3N2O3, charge -1, mass 126.0; SMILES O=C1N=C([O-])CC(O)=N1; InChIKey HNYOPLTXPVRDBG-UHFFFAOYSA-M

Synonyms: 2,4,6-trioxohexahydropyrimidin-5-ide; Barbiturate; Barbituric acid; barbiturate

KEGG C00813; MetaCyc BARBITURATE; ChEBI 77938

Formed in:
- H2O + Uracil + A <=> Malonylurea + AH2 (rxn05911, EC 1.17.99.4)
- H2O + Uracil + Acceptor <=> 2 H+ + Malonylurea + Donor-H2 (rxn27424, EC 1.17.99.4)
- H2O + Uracil + Sulfur-Acceptors <=> 3 H+ + Malonylurea + Donor-H2 (rxn49504)
Consumed in:
- 2 H2O + Malonylurea => H+ + Urea + Malonate (rxn01542, EC 3.5.2.1)
- H2O + Malonylurea => Malonuric acid (rxn06105, EC 3.5.2.1)